GPR37L1 (G protein-coupled receptor 37 like 1)
Signalling relations curated in SPIKE. Organism: Homo sapiens.

- Member of: Rhodopsin-beta (family)